Hnrnpc: innate immunity interactions
Curated in InnateDB. Organism: Mus musculus.

- Eed interacts with Hnrnpc (physical association). coimmunoprecipitation, stem cell, embryo, PMID 24457600; affinity chromatography technology, PMID 24457600